obeticholic acid (part 1 of 2)
Mus musculus, Comparative Toxicogenomics Database, MeSH C464660

Obeticholic acid results in increased expression of mRNA:
- Acox1, Cpt1a, Cyp4a14, Gclm, Gpx1, Gsr, Nr0b2, Ppara, Slc51a, Slc51b (PMID 26655953)
- Fabp6, Fgf15 (PMID 22918042)
- Foxm1 (PMID 22135065)

Obeticholic acid results in increased expression of protein:
- Nr0b2, Ppara, Slc51a (PMID 26655953)
- Nr1h4 (PMID 27865854)

Obeticholic acid results in increased activity of protein:
- Nr1h4 (PMID 35688268)

Interactions in context:
- [1-Naphthylisothiocyanate co-treated with obeticholic acid] results in increased expression of ABCB11 protein (PMID 39947414)
- [obeticholic acid co-treated with 1-Naphthylisothiocyanate] results in increased expression of ABCB11 protein (PMID 36787806)
- obeticholic acid inhibits the reaction [[triptolide co-treated with Lipopolysaccharides] results in decreased expression of ABCB11 protein] (PMID 36328986)
- obeticholic acid promotes the reaction [1-Naphthylisothiocyanate results in increased expression of ABCB11 mRNA] (PMID 29660435)
- obeticholic acid promotes the reaction [1-Naphthylisothiocyanate results in increased expression of ABCB11 protein] (PMID 29660435)
- NR1H4 promotes the reaction [obeticholic acid promotes the reaction [1-Naphthylisothiocyanate results in increased expression of ABCC2 mRNA]] (PMID 29660435)
- [obeticholic acid co-treated with 1-Naphthylisothiocyanate] results in increased expression of ABCC2 protein (PMID 36787806)
- obeticholic acid inhibits the reaction [1-Naphthylisothiocyanate results in decreased expression of ABCC2 protein] (PMID 39947414)
- obeticholic acid promotes the reaction [1-Naphthylisothiocyanate results in increased expression of ABCC2 mRNA] (PMID 29660435)
- obeticholic acid promotes the reaction [1-Naphthylisothiocyanate results in increased expression of ABCC2 protein] (PMID 29660435)
- [triptolide co-treated with Lipopolysaccharides co-treated with obeticholic acid] results in increased expression of ABCC2 mRNA (PMID 36328986)
- [obeticholic acid co-treated with 1-Naphthylisothiocyanate] results in increased expression of ABCC3 protein (PMID 36787806)
- [obeticholic acid co-treated with 1-Naphthylisothiocyanate] results in increased expression of ABCC4 protein (PMID 36787806)
- obeticholic acid inhibits the reaction [Carbon Tetrachloride results in increased phosphorylation of AKT1 protein] (PMID 27865854)
- obeticholic acid promotes the reaction [Dietary Fats results in decreased phosphorylation of AKT1 protein] (PMID 35267068)
- [Dietary Fats co-treated with obeticholic acid] results in decreased expression of ALB mRNA (PMID 35267068)
- [Dietary Fats co-treated with obeticholic acid] results in decreased expression of ALB protein (PMID 35267068)
- obeticholic acid inhibits the reaction [[Dietary Fats co-treated with Dextran Sulfate] results in decreased expression of ATG5 mRNA] (PMID 35439472)
- [Dietary Fats co-treated with obeticholic acid] results in decreased expression of BCL2 protein (PMID 35267068)
- obeticholic acid inhibits the reaction [Dietary Fats results in increased expression of CASP3 protein] (PMID 26655953)
- obeticholic acid inhibits the reaction [[triptolide co-treated with Lipopolysaccharides] results in increased cleavage of CASP4 protein] (PMID 36328986)
- obeticholic acid inhibits the reaction [Carbon Tetrachloride results in increased expression of CCL2 mRNA] (PMID 27865854)
- obeticholic acid promotes the reaction [1-Naphthylisothiocyanate results in increased expression of CCNB1 protein] (PMID 29660435)
- obeticholic acid inhibits the reaction [[Dietary Fats co-treated with Dextran Sulfate] results in decreased expression of CCND1 protein] (PMID 35439472)
- obeticholic acid promotes the reaction [1-Naphthylisothiocyanate results in increased expression of CCND1 protein] (PMID 29660435)
- obeticholic acid inhibits the reaction [Methamphetamine results in decreased expression of CLDN5 protein] (PMID 36720452)
- obeticholic acid inhibits the reaction [[Methionine deficiency co-treated with Choline deficiency] results in increased expression of COL1A1 mRNA] (PMID 30745416)
- obeticholic acid promotes the reaction [Palmitic Acid results in increased expression of CPT1A mRNA] (PMID 26655953)
- obeticholic acid inhibits the reaction [Carbon Tetrachloride results in increased expression of CXCL1 mRNA] (PMID 27865854)
- obeticholic acid inhibits the reaction [Carbon Tetrachloride results in increased expression of CXCL2 mRNA] (PMID 27865854)
- [Dietary Fats co-treated with obeticholic acid] results in decreased expression of CYP1A2 mRNA (PMID 35267068)
- [Dietary Fats co-treated with obeticholic acid] results in decreased expression of CYP1A2 protein (PMID 35267068)
- [Dietary Fats co-treated with obeticholic acid] results in decreased expression of CYP3A11 protein (PMID 35267068)
- obeticholic acid inhibits the reaction [1-Naphthylisothiocyanate results in increased expression of CYP7A1 protein] (PMID 36787806)
- obeticholic acid inhibits the reaction [senecionine results in decreased expression of CYP7A1 mRNA] (PMID 38703205)
- obeticholic acid inhibits the reaction [[triptolide co-treated with Lipopolysaccharides] results in decreased expression of CYP7A1 protein] (PMID 36328986)
- obeticholic acid promotes the reaction [1-Naphthylisothiocyanate results in decreased expression of CYP7A1 mRNA] (PMID 29660435, 39947414)
- obeticholic acid inhibits the reaction [1-Naphthylisothiocyanate results in decreased expression of CYP8B1 mRNA] (PMID 29660435)
- obeticholic acid promotes the reaction [1-Naphthylisothiocyanate results in decreased expression of CYP8B1 mRNA] (PMID 39947414)
- obeticholic acid inhibits the reaction [Dietary Fats results in increased expression of DDIT3 protein] (PMID 26655953)
- NR1H4 gene mutant form inhibits the reaction [obeticholic acid results in increased expression of FABP6 mRNA] (PMID 22918042)
- obeticholic acid inhibits the reaction [Palmitic Acid results in increased expression of FASN mRNA] (PMID 26655953)
- NR1H4 gene mutant form inhibits the reaction [obeticholic acid results in increased expression of FGF15 mRNA] (PMID 22918042)
- NR1H4 affects the reaction [obeticholic acid results in increased expression of FOXM1 mRNA] (PMID 22135065)
- obeticholic acid promotes the reaction [1-Naphthylisothiocyanate results in increased expression of FOXM1 protein] (PMID 29660435)
- [Dietary Fats co-treated with obeticholic acid] results in decreased expression of GFER mRNA (PMID 35267068)
- [Dietary Fats co-treated with obeticholic acid] results in decreased expression of GFER protein (PMID 35267068)
- obeticholic acid inhibits the reaction [1-Naphthylisothiocyanate results in increased expression of GPT protein] (PMID 36581201, 39947414)
- obeticholic acid inhibits the reaction [senecionine results in increased activity of GPT protein] (PMID 38703205)
- obeticholic acid inhibits the reaction [[triptolide co-treated with Lipopolysaccharides] results in increased expression of GPT protein] (PMID 36328986)
- obeticholic acid promotes the reaction [1-Naphthylisothiocyanate results in increased activity of GPT protein] (PMID 36787806)
- obeticholic acid promotes the reaction [Dietary Fats results in increased expression of GPT protein] (PMID 35267068)
- obeticholic acid inhibits the reaction [[triptolide co-treated with Lipopolysaccharides] results in increased cleavage of GSDMD protein] (PMID 36328986)
- [Dietary Fats co-treated with obeticholic acid] results in decreased expression of HNF4A mRNA (PMID 35267068)
- [Dietary Fats co-treated with obeticholic acid] results in decreased expression of HNF4A protein (PMID 35267068)
- obeticholic acid inhibits the reaction [Dietary Fats results in increased expression of HSPA5 protein] (PMID 26655953)
- obeticholic acid inhibits the reaction [Palmitic Acid results in increased expression of HSPA5 protein] (PMID 26655953)
- obeticholic acid inhibits the reaction [Dietary Fats results in increased expression of IL10 protein] (PMID 30745416)
- obeticholic acid inhibits the reaction [[Methionine deficiency co-treated with Choline deficiency] results in increased expression of IL10 protein] (PMID 30745416)
- obeticholic acid inhibits the reaction [Methamphetamine results in increased expression of IL18 mRNA] (PMID 35688268)
- obeticholic acid inhibits the reaction [1-Naphthylisothiocyanate results in increased expression of IL1B mRNA] (PMID 29660435, 39947414)
- obeticholic acid inhibits the reaction [Carbon Tetrachloride results in increased expression of IL1B mRNA] (PMID 27865854)
- obeticholic acid inhibits the reaction [Dietary Fats results in increased expression of IL1B protein] (PMID 38103844)
- obeticholic acid inhibits the reaction [Methamphetamine results in increased expression of IL1B mRNA] (PMID 35688268)
- obeticholic acid promotes the reaction [Carbon Tetrachloride results in increased expression of IL4 mRNA] (PMID 27865854)
- obeticholic acid inhibits the reaction [1-Naphthylisothiocyanate results in increased expression of IL6 mRNA] (PMID 29660435, 39947414)
- obeticholic acid inhibits the reaction [Dietary Fats results in increased expression of IL6 protein] (PMID 30745416, 38103844)
- obeticholic acid inhibits the reaction [Methamphetamine results in increased expression of IL6 mRNA] (PMID 35688268, 36720452)
- obeticholic acid inhibits the reaction [[Methionine deficiency co-treated with Choline deficiency] results in increased expression of IL6 protein] (PMID 30745416)
- [Dietary Fats co-treated with obeticholic acid] results in decreased expression of KRT18 mRNA (PMID 35267068)
- obeticholic acid inhibits the reaction [Dietary Fats results in decreased expression of MAP1LC3B protein] (PMID 26655953)
- obeticholic acid inhibits the reaction [Carbon Tetrachloride results in increased phosphorylation of MAPK1 protein] (PMID 27865854)
- obeticholic acid inhibits the reaction [Carbon Tetrachloride results in increased phosphorylation of MAPK3 protein] (PMID 27865854)
- obeticholic acid inhibits the reaction [[triptolide co-treated with Lipopolysaccharides] results in increased expression of MPO protein] (PMID 36328986)
- obeticholic acid inhibits the reaction [Methamphetamine results in increased expression of MYD88 protein] (PMID 35688268, 36720452)
- [Dietary Fats co-treated with obeticholic acid] results in decreased expression of NFE2L2 protein (PMID 35267068)
- obeticholic acid inhibits the reaction [1-Naphthylisothiocyanate results in decreased expression of NR0B2 protein] (PMID 36787806)
- obeticholic acid inhibits the reaction [Dietary Fats results in decreased expression of NR0B2 mRNA] (PMID 35267068)
- obeticholic acid inhibits the reaction [senecionine results in decreased expression of NR0B2 mRNA] (PMID 38703205)
- obeticholic acid inhibits the reaction [[triptolide co-treated with Lipopolysaccharides] results in decreased expression of NR0B2 protein] (PMID 36328986)
- NR1H4 gene mutant form inhibits the reaction [obeticholic acid inhibits the reaction [TNF results in increased expression of SELP mRNA]] (PMID 22135065)
- NR1H4 protein results in increased susceptibility to obeticholic acid (PMID 21242261)
- obeticholic acid binds to and results in increased activity of NR1H4 protein (PMID 22918042)
- [obeticholic acid co-treated with 1-Naphthylisothiocyanate] results in increased expression of NR1H4 protein (PMID 36787806)
- obeticholic acid inhibits the reaction [1-Naphthylisothiocyanate results in decreased expression of NR1H4 mRNA] (PMID 29660435)
- obeticholic acid inhibits the reaction [Methamphetamine results in increased expression of NR1H4 mRNA] (PMID 35688268)
- obeticholic acid inhibits the reaction [Methamphetamine results in increased expression of NR1H4 protein] (PMID 35688268)
- obeticholic acid inhibits the reaction [senecionine results in decreased expression of NR1H4 mRNA] (PMID 38703205)
- obeticholic acid inhibits the reaction [[triptolide co-treated with Lipopolysaccharides] results in decreased expression of NR1H4 protein] (PMID 36328986)
- obeticholic acid inhibits the reaction [Methamphetamine results in decreased expression of OCLN protein] (PMID 36720452)
- obeticholic acid promotes the reaction [[Dietary Fats co-treated with Dextran Sulfate] results in increased expression of OCLN protein] (PMID 35439472)
- Palmitic Acid inhibits the reaction [obeticholic acid results in increased expression of PPARA mRNA] (PMID 26655953)
- obeticholic acid inhibits the reaction [1-Naphthylisothiocyanate results in increased expression of RELA protein] (PMID 29660435)
- obeticholic acid inhibits the reaction [Methamphetamine results in increased expression of and results in increased phosphorylation of RELA protein] (PMID 36720452)
- obeticholic acid inhibits the reaction [Methamphetamine results in increased expression of RELA protein] (PMID 35688268)
- obeticholic acid inhibits the reaction [Dietary Fats results in decreased expression of SDHA protein] (PMID 26655953)
- obeticholic acid inhibits the reaction [TNF results in increased expression of SELP mRNA] (PMID 22135065)
- [1-Naphthylisothiocyanate co-treated with obeticholic acid] results in decreased expression of SLC10A1 protein (PMID 36787806)
- obeticholic acid inhibits the reaction [[triptolide co-treated with Lipopolysaccharides] results in decreased expression of SLC10A1 mRNA] (PMID 36328986)
- obeticholic acid promotes the reaction [1-Naphthylisothiocyanate results in decreased expression of SLC10A1 mRNA] (PMID 29660435)
- obeticholic acid promotes the reaction [1-Naphthylisothiocyanate results in decreased expression of SLC10A1 protein] (PMID 29660435)
- obeticholic acid inhibits the reaction [Dietary Fats results in decreased expression of SQSTM1 protein] (PMID 26655953)
- obeticholic acid inhibits the reaction [Dietary Fats results in increased expression of SREBF2 mRNA] (PMID 26655953)
- obeticholic acid promotes the reaction [1-Naphthylisothiocyanate results in increased expression of SULT2A1 mRNA] (PMID 29660435, 39947414)
- obeticholic acid inhibits the reaction [[Dietary Fats co-treated with Dextran Sulfate] results in increased expression of TGFB1 protein] (PMID 35439472)
- obeticholic acid promotes the reaction [[Dietary Fats co-treated with Dextran Sulfate] results in increased expression of TJP1 protein] (PMID 35439472)
- obeticholic acid inhibits the reaction [[Dietary Fats co-treated with Dextran Sulfate] results in increased expression of TLR4 protein] (PMID 35439472)
- obeticholic acid inhibits the reaction [Methamphetamine results in increased expression of TLR4 protein] (PMID 35688268, 36720452)
- obeticholic acid inhibits the reaction [1-Naphthylisothiocyanate results in increased expression of TNF mRNA] (PMID 29660435, 39947414)
- obeticholic acid inhibits the reaction [Carbon Tetrachloride results in increased expression of TNF mRNA] (PMID 27865854)
- obeticholic acid inhibits the reaction [Dietary Fats results in increased expression of TNF protein] (PMID 30745416, 38103844)
- obeticholic acid inhibits the reaction [Methamphetamine results in increased expression of TNF mRNA] (PMID 35688268, 36720452)
- obeticholic acid inhibits the reaction [[Methionine deficiency co-treated with Choline deficiency] results in increased expression of TNF protein] (PMID 30745416)

Effects on cell and tissue processes:
- obeticholic acid inhibits the reaction [Carbon Tetrachloride results in increased apoptotic process], in Liver, Hepatocytes (PMID 27865854)
- obeticholic acid inhibits the reaction [[1-Naphthylisothiocyanate affects bile acid metabolic process] which results in increased abundance of Bile Acids and Salts], in Blood (PMID 36581201)
- obeticholic acid inhibits the reaction [[1-Naphthylisothiocyanate affects bile acid metabolic process] which results in increased abundance of Bile Acids and Salts], in Liver (PMID 36581201, 39947414)
- obeticholic acid inhibits the reaction [[1-Naphthylisothiocyanate affects bile acid metabolic process] which results in increased abundance of Bile Acids and Salts], in Gallbladder (PMID 36581201)
- obeticholic acid inhibits the reaction [[1-Naphthylisothiocyanate affects bile acid metabolic process] which results in increased abundance of Bile Acids and Salts], in Duodenum (PMID 36581201)
- obeticholic acid inhibits the reaction [[1-Naphthylisothiocyanate affects bile acid metabolic process] which results in increased abundance of Bile Acids and Salts], in Serum (PMID 39947414)
- obeticholic acid inhibits the reaction [[senecionine affects bile acid metabolic process] which results in increased abundance of Bile Acids and Salts], in Serum (PMID 38703205)
- obeticholic acid inhibits the reaction [[senecionine affects bile acid metabolic process] which results in increased abundance of Cholic Acid], in Liver (PMID 38703205)
- obeticholic acid inhibits the reaction [[senecionine affects bile acid metabolic process] which results in increased abundance of Cholic Acids], in Liver (PMID 38703205)
- obeticholic acid inhibits the reaction [[senecionine affects bile acid metabolic process] which results in increased abundance of Taurocholic Acid], in Liver (PMID 38703205)
- obeticholic acid inhibits the reaction [[[triptolide co-treated with Lipopolysaccharides] results in increased bile acid metabolic process] which results in increased abundance of Bile Acids and Salts], in Serum (PMID 36328986)
- [[Polyethylenes results in increased abundance of Microplastics] which affects bile acid metabolic process] which results in increased abundance of obeticholic acid, in Feces (PMID 40042913)
- obeticholic acid inhibits the reaction [1-Naphthylisothiocyanate results in increased bile acid secretion], in Serum (PMID 29660435)
- obeticholic acid inhibits the reaction [1-Naphthylisothiocyanate results in increased bilirubin transport], in Serum (PMID 29660435)
- obeticholic acid inhibits the reaction [[1-Naphthylisothiocyanate results in increased bilirubin transport] which results in increased secretion of Bilirubin], in Serum (PMID 29660435)
- obeticholic acid inhibits the reaction [Dietary Fats results in decreased cholesterol homeostasis], in Liver (PMID 30745416)
- obeticholic acid inhibits the reaction [Dietary Fats results in decreased cholesterol homeostasis], in Serum (PMID 30745416)
- obeticholic acid inhibits the reaction [[Dietary Fats results in decreased cholesterol homeostasis] which results in increased abundance of Cholesterol], in Liver (PMID 30745416)
- obeticholic acid inhibits the reaction [[Dietary Fats results in decreased cholesterol homeostasis] which results in increased abundance of Cholesterol], in Serum (PMID 30745416)
- obeticholic acid inhibits the reaction [[Methionine deficiency co-treated with Choline deficiency] results in decreased cholesterol homeostasis], in Liver (PMID 30745416)
- obeticholic acid inhibits the reaction [[[Methionine deficiency co-treated with Choline deficiency] results in decreased cholesterol homeostasis] which results in increased abundance of Cholesterol], in Liver (PMID 30745416)
- obeticholic acid inhibits the reaction [Methamphetamine results in decreased exploration behavior] (PMID 36720452)
- obeticholic acid inhibits the reaction [Dietary Fats results in decreased fatty acid homeostasis], in Liver (PMID 30745416)
- obeticholic acid inhibits the reaction [[Dietary Fats results in decreased fatty acid homeostasis] which results in increased abundance of Fatty Acids, Nonesterified], in Liver (PMID 30745416)
- obeticholic acid inhibits the reaction [[Methionine deficiency co-treated with Choline deficiency] results in decreased fatty acid homeostasis], in Liver (PMID 30745416)
